OR5M11 (Homo sapiens): relations recorded in Comparative Toxicogenomics Database
Gene-to-gene relations here were derived automatically, often by joining two papers through a shared chemical. They need not mean that one gene acts on the other.

OR5M11 is affected by CGP 52608 [PMID 28238834]; Resveratrol [PMID 23557933]; paracetamol [PMID 26690555].
OR5M11 is in a complex with RORA.